Pathway: glycogen biosynthesis
Organism: Thermotoga sp. (strain RQ2)

Class: Glycan biosynthesis

Member: Glycogen synthase, gene glgA (TRQ2_0032), UniProt B1LC39, EC 2.4.1.21
  [(1->4)-alpha-D-glucosyl](n) + ADP-alpha-D-glucose = [(1->4)-alpha-D-glucosyl](n+1) + ADP + H(+) [RHEA:18189]
  Evidence for the pathway: by sequence model
Member: Glucose-1-phosphate adenylyltransferase, gene glgC (TRQ2_0708), UniProt B1L9R3, EC 2.7.7.27
  alpha-D-glucose 1-phosphate + ATP + H(+) = ADP-alpha-D-glucose + diphosphate [RHEA:12120]
  Evidence for the pathway: by sequence model
